# Cytosol;Nuclear bodies;Nucleoli
Organism: Homo sapiens
Source: HPA subcellular, additional location

Members (3):
1. KIF18B, LBX1, UBE2M